Reaction: 9beta-pimara-7,15-diene + H(+) + O2 + NADPH = 9beta-pimara-7,15-dien-19-ol + NADP(+) + H2O
Mass and charge balanced.
Compounds:
- 9beta-pimara-7,15-diene (MNXM1807; chebi:50067), C20H32, charge 0, SMILES C=C[C@]1(C)CC[C@@H]2C(=CC[C@H]3C(C)(C)CCC[C@]23C)C1
- H(+) (MNXM1; mnx:PROTON), H, charge 1, SMILES [H+]
- O2 (MNXM735438; chebi:15379), O2, charge 0, SMILES O=O
- NADPH (MNXM738702; chebi:57783), C21H26N7O17P3, charge -4, SMILES NC(=O)C1=CN([C@@H]2O[C@H](COP(=O)([O-])OP(=O)([O-])OC[C@H]3O[C@@H](N4C=NC5=C4N=CN=C5N)[C@H](OP(=O)([O-])[O-])[C@@H]3O)[C@@H](O)[C@H]2O)C=CC1
- 9beta-pimara-7,15-dien-19-ol (MNXM2961; chebi:63656), C20H32O, charge 0, SMILES C=C[C@]1(C)CC[C@@H]2C(=CC[C@H]3[C@@](C)(CO)CCC[C@]23C)C1
- NADP(+) (MNXM5; chebi:58349), C21H25N7O17P3, charge -3, SMILES NC(=O)C1=CC=C[N+]([C@@H]2O[C@H](COP(=O)([O-])OP(=O)([O-])OC[C@H]3O[C@@H](N4C=NC5=C4N=CN=C5N)[C@H](OP(=O)([O-])[O-])[C@@H]3O)[C@@H](O)[C@H]2O)=C1
- H2O (WATER; mnx:WATER), H2O, charge 0, SMILES [H]O[H]

The same reaction in each source database:
- ModelSEED: NADPH + O2 + H+ + 9beta-Pimara-7,15-diene = H2O + NADP + 9beta-Pimara-7,15-dien-19-ol

Names: 9beta-pimara-7,15-diene,NADPH:oxygen 19-oxidoreductase; (-)-9beta-pimara-7,15-diene monooxygenase; R09862
EC numbers: 1.14.13.144 (Transferred entry: 1.14.14.111)
Source identifiers: ModelSEED rxn16703
MetaNetX MNXR173857
